A drug

Properties:
* Formula: C11H14AsNO3S2
* Exact mass: 346.9631
* Mol weight: 347.2854

Efficacy:
* Antiprotozoal

The drug described above: Arsthinol (INN)
KEGG drug D07356
Also called: Arsthinenol

Classification:
* Anatomical Therapeutic Chemical (ATC) classification > P ANTIPARASITIC PRODUCTS, INSECTICIDES AND REPELLENTS > P01 ANTIPROTOZOALS > P01A AGENTS AGAINST AMOEBIASIS AND OTHER PROTOZOAL DISEASES > P01AR Arsenic compounds > P01AR01 Arsthinol
* Antimicrobials > Antiparasitics > Agents against Amebiasis and other antiprotozoals > Arsenic compounds

Comment:
* Arsenic compound
* ATC code: P01AR01

Cross-references:
* CAS: 119-96-0
* PubChem: 51091693
* NIKKAJI: J5.318J
